Characterised fungal biosynthetic genes: arthripenoids (FunBGCs)

Organism: Arthrinium sp

Genes, in cluster order
- atnM (AYO60886.1): cytochrome P450 monooxygenase AtnM